MNXR131481: alcohol dehydrogenase

Reaction: NADH (MNXM10) + trans-2-Hexene-1-al (MNXM169275) = trans-2-Hexene-1-ol (MNXM169276) + NAD(+) (MNXM8)
Not balanced or not checked.
EC numbers: 1.1.1.1 (alcohol dehydrogenase)

The same reaction in each source database:
- SABIO-RK 12746: NAD+ + trans-2-Hexene-1-ol = NADH + H+ + trans-2-Hexene-1-al
